Organism: Salmonella arizonae (strain ATCC BAA-731 / CDC346-86 / RSK2980)

Member: Glycerol-3-phosphate dehydrogenase [NAD(P)+], gene gpsA (SARI_03941), UniProt A9MKR6, EC 1.1.1.94
  dihydroxyacetone phosphate + NADH + H(+) => sn-glycerol 3-phosphate + NAD(+) [RHEA:11092]
  dihydroxyacetone phosphate + NADPH + H(+) => sn-glycerol 3-phosphate + NADP(+) [RHEA:11096]
  Location: Cytoplasm
  Function: Catalyzes the reduction of the glycolytic intermediate dihydroxyacetone phosphate (DHAP) to sn-glycerol 3-phosphate (G3P), the key precursor for phospholipid synthesis.
  Evidence for the pathway: by sequence model

Pathway: glycerophospholipid metabolism (membrane lipid metabolism) in Salmonella arizonae (strain ATCC BAA-731 / CDC346-86 / RSK2980).
